ethyl-1-(4-(2*3*3-trichloroacrylamide)phenyl)-5-(trifluoromethyl)-1H-pyrazole-4-carboxylate
Mus musculus, Comparative Toxicogenomics Database, MeSH C559943

Interactions in context:
- ethyl-1-(4-(2*3*3-trichloroacrylamide)phenyl)-5-(trifluoromethyl)-1H-pyrazole-4-carboxylate inhibits the reaction [1-oleoyl-2-acetylglycerol results in increased activity of TRPC3 protein] (PMID 19289841)
- ethyl-1-(4-(2*3*3-trichloroacrylamide)phenyl)-5-(trifluoromethyl)-1H-pyrazole-4-carboxylate inhibits the reaction [Adenosine Triphosphate results in increased activity of TRPC3 protein] (PMID 19289841)
- ethyl-1-(4-(2*3*3-trichloroacrylamide)phenyl)-5-(trifluoromethyl)-1H-pyrazole-4-carboxylate inhibits the reaction [Carbachol results in increased activity of TRPC3 protein] (PMID 19289841)
- ethyl-1-(4-(2*3*3-trichloroacrylamide)phenyl)-5-(trifluoromethyl)-1H-pyrazole-4-carboxylate inhibits the reaction [Uridine Triphosphate results in increased activity of TRPC3 protein] (PMID 19289841)

Effects on cell and tissue processes:
- ethyl-1-(4-(2*3*3-trichloroacrylamide)phenyl)-5-(trifluoromethyl)-1H-pyrazole-4-carboxylate inhibits the reaction [[[1-oleoyl-2-acetylglycerol results in increased activity of TRPC3 protein] which affects cellular calcium ion homeostasis] which results in increased abundance of Calcium], in HEK293 Cells, Intracellular Space (PMID 19289841)
- ethyl-1-(4-(2*3*3-trichloroacrylamide)phenyl)-5-(trifluoromethyl)-1H-pyrazole-4-carboxylate inhibits the reaction [[[Adenosine Triphosphate results in increased activity of TRPC3 protein] which affects cellular calcium ion homeostasis] which results in increased abundance of Calcium], in HEK293 Cells, Intracellular Space (PMID 19289841)
- ethyl-1-(4-(2*3*3-trichloroacrylamide)phenyl)-5-(trifluoromethyl)-1H-pyrazole-4-carboxylate inhibits the reaction [[[Carbachol results in increased activity of TRPC3 protein] which affects cellular calcium ion homeostasis] which results in increased abundance of Calcium], in HEK293 Cells, Intracellular Space (PMID 19289841)
- ethyl-1-(4-(2*3*3-trichloroacrylamide)phenyl)-5-(trifluoromethyl)-1H-pyrazole-4-carboxylate inhibits the reaction [[[Uridine Triphosphate results in increased activity of TRPC3 protein] which affects cellular calcium ion homeostasis] which results in increased abundance of Calcium], in HEK293 Cells, Intracellular Space (PMID 19289841)
- ethyl-1-(4-(2*3*3-trichloroacrylamide)phenyl)-5-(trifluoromethyl)-1H-pyrazole-4-carboxylate inhibits the reaction [[1-oleoyl-2-acetylglycerol results in increased activity of TRPC3 protein] which affects channel activity], in HEK293 Cells (PMID 19289841)
- ethyl-1-(4-(2*3*3-trichloroacrylamide)phenyl)-5-(trifluoromethyl)-1H-pyrazole-4-carboxylate inhibits the reaction [[Carbachol results in increased activity of TRPC3 protein] which affects channel activity], in HEK293 Cells (PMID 19289841)
